N-terminal N-methyl-L-alanyl-L-prolyl-L-lysyl-[protein] (cpd42536) in ModelSEED biochemistry

Formed in:
- S-Adenosyl-L-methionine + N-terminal L-alanyl-L-prolyl-L-lysyl-[protein] <=> S-Adenosyl-homocysteine + H+ + N-terminal N-methyl-L-alanyl-L-prolyl-L-lysyl-[protein] (rxn53632)
Consumed in:
- S-Adenosyl-L-methionine + N-terminal N-methyl-L-alanyl-L-prolyl-L-lysyl-[protein] <=> S-Adenosyl-homocysteine + H+ + N-terminal N,N-dimethyl-L-alanyl-L-prolyl-L-lysyl-[protein] (rxn53748)